# acryloyl-coenzyme A reductase
KEGG ortholog K15020
EC: 1.3.1.84

Reactions catalysed
- Propanoyl-CoA + NADP+ <=> Propenoyl-CoA + NADPH + H+ (R00919)

Pathways
- Carbon fixation pathways in prokaryotes (map00720)
- Metabolic pathways (map01100)
- Microbial metabolism in diverse environments (map01120)
- Carbon metabolism (map01200)

Modules
- Hydroxypropionate-hydroxybutylate cycle (M00375)

Functional classification
- Enzymes > 1. Oxidoreductases > 1.3  Acting on the CH-CH group of donors > 1.3.1  With NAD+ or NADP+ as acceptor > 1.3.1.84  acrylyl-CoA reductase (NADPH)

Cross-references
- COG: COG1064
- GO: 0043958

References
- Teufel R et al. 3-hydroxypropionyl-coenzyme A dehydratase and acryloyl-coenzyme A reductase, enzymes of the autotrophic 3-hydroxypropionate/4-hydroxybutyrate cycle in the Sulfolobales. J Bacteriol 191:4572-81 (2009) doi:10.1128/JB.00068-09
- Ramos-Vera WH et al. Identification of missing genes and enzymes for autotrophic carbon fixation in crenarchaeota. J Bacteriol 193:1201-11 (2011) doi:10.1128/JB.01156-10
